Relations of Homo sapiens KCNJ4 in HumanCyc, through Pathway Commons
The pairs below are inferred automatically from reactions and complexes. Any citations are for those, not for the pair itself.

KCNJ4 catalyses a step that follows the step catalysed by SLC24A1.
KCNJ4 catalyses a step that precedes the step catalysed by SLC24A1.
KCNJ4 controls transport of the chemical potassium(1+) [PMID 9023774, 9230439, 9452476, 9831708, 10025409, 10219239 and 51 more].